# retinal rod rhodopsin-sensitive cGMP 3',5'-cyclic phosphodiesterase subunit delta
KEGG ortholog K13758
Symbol: PDE6D

Reactions catalysed
* 3',5'-Cyclic GMP + H2O <=> GMP (R01234)

Pathways
* Purine metabolism (map00230)
* Metabolic pathways (map01100)

Diseases
* Joubert syndrome and related disorders (H00530)

Functional classification
* KEGG Orthology (KO) > Brite Hierarchies > Protein families: genetic information processing > Membrane trafficking
* Membrane trafficking > Protein recycling > Rab GTPases and associated proteins > Other Rab GTPase associated proteins

Genes in model organisms
* Homo sapiens (human): PDE6D
* Mus musculus (house mouse): Pde6d
* Drosophila melanogaster (fruit fly): PrBP
* Caenorhabditis elegans (nematode): pdl-1
* Rattus norvegicus (rat): Pde6d
* Danio rerio (zebrafish): pde6d

References
* Omori K and Kotera J. Overview of PDEs and their regulation. Circ Res 100:309-27 (2007) doi:10.1161/01.RES.0000256354.95791.f1
* Lugnier C. Cyclic nucleotide phosphodiesterase (PDE) superfamily: a new target for the development of specific therapeutic agents. Pharmacol Ther 109:366-98 (2006) doi:10.1016/j.pharmthera.2005.07.003
* Marzesco AM et al. The rod cGMP phosphodiesterase delta subunit dissociates the small GTPase Rab13 from membranes. J Biol Chem 273:22340-5 (1998) PMID:9712853
